Ortholog: palmitoyltransferase ZDHHC5/8
KEGG ortholog K20030
Symbol: ZDHHC5_8
EC: 2.3.1.225

Functional classification
- KEGG Orthology (KO) > Brite Hierarchies > Protein families: genetic information processing > Membrane trafficking
- Enzymes > 2. Transferases > 2.3  Acyltransferases > 2.3.1  Transferring groups other than aminoacyl groups > 2.3.1.225  protein S-acyltransferase
- Membrane trafficking > Protein recycling > Others > GRIP associated proteins

Genes in model organisms
- Homo sapiens (human): ZDHHC5, ZDHHC8
- Mus musculus (house mouse): Zdhhc5, Zdhhc8
- Drosophila melanogaster (fruit fly): Zdhhc8
- Caenorhabditis elegans (nematode): dhhc-8
- Rattus norvegicus (rat): Zdhhc8, Zdhhc5
- Danio rerio (zebrafish): zdhhc8b, zdhhc8a, zdhhc5a, zdhhc5b

Cross-references
- COG: COG5273
- GO: 0019706

References
- Kokkola T et al. Somatostatin receptor 5 is palmitoylated by the interacting ZDHHC5 palmitoyltransferase. FEBS Lett 585:2665-70 (2011) doi:10.1016/j.febslet.2011.07.028
- Singaraja RR et al. Palmitoylation of ATP-binding cassette transporter A1 is essential for its trafficking and function. Circ Res 105:138-47 (2009) doi:10.1161/CIRCRESAHA.108.193011
